# GMNN (geminin DNA replication inhibitor)

Organism: Homo sapiens
Source: CollecTRI2
Regulator class: transcription cofactor
Content: signed links from curated resources and from text mining of abstracts (ExTRI2); counts in brackets are statements of an increase or a decrease

Activated targets (7):
- AGER (advanced glycosylation end-product specific receptor): ExTRI2; PMID 31844158
- CCNA2 (cyclin A2): ExTRI2; PMID 21595939
- CCNO (cyclin O): ExTRI2; PMID 30936178
- CXCR4 (C-X-C motif chemokine receptor 4): ExTRI2; PMID 31844158
- LGR5 (leucine rich repeat containing G protein-coupled receptor 5): ExTRI2; PMID 33723406
- NF1 (neurofibromin 1): ExTRI2; PMID 19515240
- TP73 (tumor protein p73): ExTRI2; PMID 32362381

Repressed targets (20):
- DICER1 (dicer 1, ribonuclease III): ExTRI2; PMID 28436938
- CDKN1C (cyclin dependent kinase inhibitor 1C): ExTRI2; PMID 24412371
- FOXO3 (forkhead box O3): ExTRI2; PMID 28436938
- CDH1 (cadherin 1): ExTRI2; PMID 23249188, 22335560
- MCM3 (minichromosome maintenance complex component 3): ExTRI2 (0 up, 3 down); PMID 11175741
- SOX2 (SRY-box transcription factor 2): ExTRI2 (4 up, 2 down); PMID 21497086, 24069236
- FGF8 (fibroblast growth factor 8): ExTRI2; PMID 29984243
- HOXA9 (homeobox A9): ExTRI2 (0 up, 2 down); PMID 25516969, 23207902
- NANOG (Nanog homeobox): ExTRI2 (1 up, 1 down); PMID 21497086
- HOXB4 (homeobox B4): ExTRI2; PMID 23207902
- FOXJ1 (forkhead box J1): ExTRI2 (1 up, 1 down); PMID 30936178, 26882546
- CDK1 (cyclin dependent kinase 1): ExTRI2 (1 up, 2 down); PMID 25189787, 15282313
- POU5F1 (POU class 5 homeobox 1): ExTRI2 (1 up, 1 down); PMID 21497086
- CDT1 (chromatin licensing and DNA replication factor 1): ExTRI2 (7 up, 29 down); PMID 26764091, 20820987, 11175741, 28296014, 28288134, 16482215, 15286659, 12192004 and 24 more
- DHFR (dihydrofolate reductase): ExTRI2 (1 up, 1 down); PMID 23026135
- HOXD13 (homeobox D13): ExTRI2; PMID 19703996
- MCIDAS (multiciliate differentiation and DNA synthesis associated cell cycle protein): ExTRI2; PMID 26882546
- CDKN1A (cyclin dependent kinase inhibitor 1A): ExTRI2; PMID 24412371
- CHEK1 (checkpoint kinase 1): ExTRI2 (0 up, 2 down); PMID 15308655, 24412371
- CDC6 (cell division cycle 6): ExTRI2 (1 up, 1 down); PMID 18617514

Targets with no sign in the literature, given a positive sign by the database's default rules (1):
- MIB1 (MIB E3 ubiquitin protein ligase 1): ExTRI2; PMID 29984243
